Pathway: CTP biosynthesis via salvage pathway
Organism: Bacillus pumilus (strain SAFR-032)

Class: Pyrimidine metabolism

Sub-pathway: CTP from cytidine
Step 1 of 3: Uridine kinase, gene udk (BPUM_2369), UniProt A8FFL8, EC 2.7.1.48
  uridine + ATP = UMP + ADP + H(+) [RHEA:16825]
  cytidine + ATP = CMP + ADP + H(+) [RHEA:24674]
  Location: Cytoplasm
  Evidence for the pathway: by sequence model
